Cd2ap: innate immunity interactions
Curated in InnateDB. Organism: Mus musculus.

Cleavage reaction involving GZMB and Cd2ap (protein cleavage; GZMB as enzyme, Cd2ap as enzyme target). protease assay, macrophage, ascites, PMID 17283187